Pathway figure: Ubiquitin signaling during lesion recognition in the GG-NER pathway
Paper: Timing of DNA lesion recognition: Ubiquitin signaling in the NER pathway. Shalaka Chitale, et al. Cell Cycle. 2017;16(2):163-171. PMC5283822, F2
Automatic matches of the figure's words to Homo sapiens gene names (unchecked): USP24, OTUD4, USP7, USP51, CUL4B, DDB2, RBX1, XPC, DDB1, CUL4A, RNF111, UFD1

Caption: Ubiquitin signaling during lesion recognition in the GG-NER pathway. The ubiquitylation cascade during GG-NER is initiated the UV-RING1B E3 ligase complex that sets the H2A-ubiquitin mark specifically at lysine 119. At DSBs H2A-ubiquitin at lysines 13–15 is removed by USP51. ZRF1 reads the mono-ubiquitin mark and causes the assembly of the UV-DDB-CUL4A complex. This complex or its subunit DDB2 undergoes K48 linked self-ubiquitylation, which leads to its segregation by the p97 complex and its subsequent proteasomal degradation. Ubiquitylation of XPC by the UV-DDB-CUL4A ligase causes a poly-ubiquitylation of XPC, which is inhibited by parylation of DDB2. The linkage type and potential interactors of this ubiquitin chain are not known. XPC may be regarded a control center of damage recognition where many ubiquitin signals concur. XPC, like DDB2, is extracted from chromatin upon poly-ubiquitylation and also decorated by a K63-linked ubiquitin chain catalyzed by the SUMO-dependent E3 ligase RNF111. Poly-ubiquitin chains at XPC are edited by USP7 and potentially by OTUD4. Green spheres depict K63-linked ubiquitylation, red spheres depict K48-linked ubiquitylation. Blue spehres indicate mono-ubiquitylation or poly-ubiquitylation of unknown linkage.
